multiple organisms: enzymatic reactions outside pathways, EC 3.2 (part 1 of 2)

Source: MetaCyc

Reactions (part 1 of 2):
- 2'-deoxyinosine + H2O => hypoxanthine + 2-deoxy-D-ribose (EC 3.2.2.M2; RXN-20657)
   enzyme: 2'-deoxyinosine nucleosidase, gene not recorded (protein purine 2'-deoxyribonucleosidase monomer)
- nigerose + H2O => 2 D-glucopyranose (EC 3.2.1.-; RXN0-5395)
   enzyme: nigerose hydrolase [Escherichia coli], encoded by ygjK (b3080); located in periplasm (sensu Gram-negative Bacteria)
- α-L-fucoside + H2O => an alcohol + L-fucopyranose (EC 3.2.1.51; ALPHA-L-FUCOSIDASE-RXN)
   enzyme: α-fucosidase [Arabidopsis thaliana], encoded by FUC1 (At2g28100), FXG1 (At1g67830)
   enzyme: α fucosidase [Aspergillus nidulans], encoded by afcA (AN8149)
- cellotetraose + H2O => 2 β-D-cellobiose (EC 3.2.1.-; RXN-12289)
   enzyme: cellulose 1,4-β-cellobiosidase [Clostridium thermocellum], encoded by celS (Cthe_2089); inhibited by α-lactose (competitive), β-D-cellobiose (competitive)
- glycosyl-N-acylsphingosine + H2O => a sphingosine ceramide + a D-aldohexose (EC 3.2.1.62; GLYCOSYLCERAMIDASE-RXN)
   enzyme: glycosylceramidase [Homo sapiens], encoded by LCT (P09848); located in plasma membrane (sensu Animalia)
   enzyme: glycosylceramidase [Homo sapiens], encoded by GBA3 (Q9H227); located in cytosol, cytoplasm
- p-nitrophenyl-β-D-galactofuranoside + H2O => D-galactofuranose + 4-nitrophenol + H+ (EC 3.2.1.M10; RXN-18818)
   enzyme: β-D-galactofuranosidase [Streptomyces sp. JHA19], encoded by ORF1110 (A0A0K2SRV3); inhibited by Cu2+
- a pyrimidine ribonucleotide + H2O => D-ribose 5-phosphate + a pyrimidine base (EC 3.2.2.10; 3.2.2.10-RXN)
   enzyme: pyrimidine-5'-nucleotide nucleosidase [Escherichia coli], encoded by ppnN (b2795); located in cytosol
- 2-O-(α-D-glucopyranosyl)glycerol + H2O => D-glucopyranose + glycerol (EC 3.2.1.M9; RXN-18769)
   enzyme: glucosylglycerol hydrolase [Synechocystis sp. PCC 6803], encoded by slr1670 (P74259)
- p-nitrophenyl-α-L-arabinofuranoside + H2O => 4-nitrophenol + α-L-arabinofuranose + H+ (EC 3.2.1.55; RXN-19769)
   enzyme: p-nitrophenyl-α-L-arabinofuranoside α-L-arabinofuranosidase [Neurospora crassa], encoded by NcAraf1 (Q7S187)
- ginsenoside Rb3 + H2O => ginsenoside Rd + D-xylopyranose (EC 3.2.1.195; RXN-14596)
   enzyme: ginsenoside Rb3 20-O-xylosidase, gene not recorded (protein 20-O-multi-glycoside ginsenosidase); activated by Ca2+, Mg2+
- 4-deoxy-β-D-gluc-4-enuronosyl-2-sulfate-(1,3)-N-acetyl-β-D-galactosamine + H2O => 5-dehydro-4-deoxy-2-O-sulfo-D-glucuronate + N-acetyl-D-galactosamine (EC 3.2.1.180, 3.2.1.179; RXN-14021)
   enzyme: β-D-4-deoxy-gluc-4-enuronosyl-2-sulfate-(1,3)-N-acetyl-β-D-galactosamine hydrolase [Bacillus sp. GL1], encoded by ugl (Q9RC92)
- a xyloglucan + H2O => XXXG xyloglucan oligosaccharide + XXLG xyloglucan oligosaccharide + XLXG xyloglucan oligosaccharide + XLLG xyloglucan oligosaccharide (EC 3.2.1.155; RXN-12397)
   enzyme: xyloglucan-specific exo-β-1,4-glucanase [Trichoderma reesei], encoded by cel74a (TRIREDRAFT_49081)
   enzyme: xyloglucan-specific exo-β-1,4-glucanase, gene not recorded
- a pyrimidine nucleoside + H2O + H+ => a pyrimidine base + D-ribofuranose (EC 3.2.2.8; RIBOSYLPYRIMIDINE-NUCLEOSIDASE-RXN)
   enzyme: ribosylpyrimidine nucleosidase [Escherichia coli], encoded by rihB (b2162); located in cytosol
- a partially deacetylated poly-β-1,6-N-acetyl-D-glucosamine I + H2O => a partially deacetylated poly-β-1,6-N-acetyl-D-glucosamine (fragment 2) + a partially deacetylated poly-β-1,6-N-acetyl-D-glucosamine (fragment 1) (EC 3.2.1.-; RXN-19793)
   enzyme: endo-poly-β-1,6-D-glucosamine hydrolase [Escherichia coli], encoded by pgaB (b1023); located in outer membrane (sensu Gram-negative Bacteria)
- core 1 + H2O => β-D-galactosyl-(1→3)-N-acetyl-D-galactosamine + a [protein] Ser/Thr (EC 3.2.1.97; 3.2.1.97-RXN)
   enzyme: endo-α-N-acetylgalactosaminidase [Bifidobacterium longum], encoded by engBF (Q3T552); located in inner membrane (sensu Actinobacteria)
- p-nitrophenyl-β-D-galactoside + H2O => 4-nitrophenol + D-galactopyranose + H+ (EC 3.2.1.23; RXN-19765)
   enzyme: p-nitrophenyl-β-D-galactoside β-galactosidase [Raphanus sativus], encoded by RsBGAL1 (Q6L619); inhibited by Hg2+
- dermatan sulfate + H2O => α-L-idopyranuronate + [dermatan] containing N-acetyl-D-galactosamine (EC 3.2.1.76; 3.2.1.76-RXN)
   enzyme: L-iduronidase [Homo sapiens], encoded by IDUA (P35475); inhibited by p-chloromercuribenzoate, Cu2+
- lactulose + H2O => β-D-galactopyranose + D-fructofuranose (EC 3.2.1.-; RXN-17726)
   enzyme: lactulose galactohydrolase [Escherichia coli], encoded by lacZ (b0344); cofactors: Mg2+; located in cytosol
- starch + H2O => a large-branched glucan (EC 3.2.1.1; RXN-1823)
   enzyme: 1,4-a-D-glucan glucanohydrolase, gene not recorded
   enzyme: starch glucanohydrolase, gene not recorded
   enzyme: alpha-amylase [Hordeum vulgare], encoded by AMY1, AMY2
- a protopanaxadiol-type ginsenoside with two glycosyl residues at position 20 + H2O => a protopanaxadiol-type ginsenoside with a single glucosyl residue at position 20 + a monosaccharide (EC 3.2.1.195, 3.2.1.193; RXN-14623)
   enzyme: protopanaxadiol ginsenoside 20-O-β-glycosidase, gene not recorded (protein ginsenosidase type I)
   enzyme: protopanaxadiol ginsenoside 20-O-diglycoside glycosidase, gene not recorded (protein 20-O-multi-glycoside ginsenosidase); activated by Mg2+, Ca2+
- ginsenoside Rc + 2 H2O => ginsenoside F2 + D-glucopyranose + L-arabinofuranose (EC 3.2.1.193; RXN-14589)
   enzyme: ginsenoside Rc 3,20-O-glycosidase, gene not recorded (protein ginsenosidase type I)
- (carboxymethyl)cellulose + H2O => 2 (carboxymethyl)cellodextrin (EC 3.2.1.203; RXN-18108)
   enzyme: carboxymethylcollulase, gene not recorded
   enzyme: carboxymethylcellulase [Alicyclobacillus acidocaldarius], encoded by celG
- cholesteryl-β-D-glucoside + H2O => cholesterol + D-glucopyranose (EC 3.2.1.104; STERYL-BETA-GLUCOSIDASE-RXN)
   enzyme: cholesteryl-β-D-glucosidase [Saccharomyces cerevisiae], encoded by Egh1 (YIR007W); located in cytosol
- an N-acetyl-β-D-glucosaminyl-L-threonine-[glycoprotein] + H2O => N-acetyl-D-glucosamine + a [protein]-L-threonine (EC 3.2.1.169; RXN-11891)
   enzyme: [protein]-3-O-(N-acetyl-D-glucosaminyl)-L-threonine O-N-acetyl-α-D-glucosaminase [Homo sapiens], encoded by MGEA5 (O60502)
- 2-O-(α-D-mannosyl)-D-glycerate + H2O => (R)-glycerate + α-D-mannopyranose (EC 3.2.1.170; RXN-14900)
   enzyme: mannosylglycerate hydrolase [Selaginella moellendorffii], encoded by MgH (SELMODRAFT_437793)
- a thymine glycol in DNA + H2O => a [DNA]-3'-alpha,beta-unsaturated aldehyde + a 5'-phospho-[DNA] + thymine glycol + H+ (EC 3.2.2.-; RXN-20478)
   enzyme: Endonuclease III [Escherichia coli], encoded by nth (b1633); located in cytosol
- p-nitrophenyl-α-D-glucuronide + H2O => D-glucopyranuronate + 4-nitrophenol + H+ (EC 3.2.1.139; RXN-14370)
   enzyme: α-glucuronidase [Thermotoga maritima], encoded by agu4A (Q9WYR5); cofactors: Mn2+
- glucoevatromonoside + H2O => D-glucopyranose + evatromonoside (EC 3.2.1.M22; RXN-20982)
   enzyme: glucoevatromonoside glucohydrolase, gene not recorded (protein cardenolide glucohydrolase II)
- 4-methylumbelliferyl glucoside + H2O => 4-methylumbelliferone + D-glucopyranose (EC 3.2.1.21; RXN-10769)
   enzyme: 4-methylumbelliferyl glucoside β-glucosidase, gene not recorded (protein scopolin β-glucosidase)
   enzyme: 4-methyleumbelliferone glucoside glucosidase, gene not recorded (protein scopolin β-glucosidase)
   enzyme: beta-glucosidase [Arabidopsis thaliana], encoded by BGLU21, BGLU23, BGLU22; located in endoplasmic reticulum
- naringin + H2O => prunin + β-L-rhamnopyranose (EC 3.2.1.40; RXN-16248)
   enzyme: naringin α-L-rhamnosidase [Streptomyces avermitilis], encoded by sav_828 (SAV_828)
   enzyme: naringin α-L-rhamnosidase [Thermoclostridium stercorarium], encoded by ramA (Q9S3L0)
- a (1→6)-β-D-galactan + H2O => a (1→6)-β-D-galactan + D-galactopyranose (EC 3.2.1.M17; RXN-19762)
   enzyme: enzyme [Raphanus sativus], encoded by RsBGAL1 (Q6L619)
- lichenan + H2O => a short glucan (EC 3.2.1.73; 3.2.1.73-RXN)
   enzyme: (1→3)-(1→4)-β-D-glucan 4-glucanohydrolase [Clostridium thermocellum], encoded by licB (Cthe_0211)
- an N-acetyl-β-D-hexosaminide + H2O => an N-acetyl-β-D-hexosamine + an alcohol (EC 3.2.1.52; 3.2.1.52-RXN)
   enzyme: β-N-acetylhexosaminidase [Homo sapiens], encoded by HEXA (P06865)
   enzyme: N-acetyl-β-D-galactosaminidase, gene not recorded (protein β-hexosaminidase subunit β chain B + β-hexosaminidase subunit β chain A)
   enzyme: β-N-acetylglucosaminidase [Escherichia coli], encoded by nagZ (b1107); inhibited by N-acetyl-β-D-glucosamine, a bulgecin, N-acetyl-D-muramate, N-acetyl-D-glucosamino-1,5-lactone; located in cytosol
   enzyme: beta-N-acetylhexosaminidase [Homo sapiens], encoded by HEXB
- a β-D-mannoside + H2O => β-D-mannopyranose + a non glycosylated sugar acceptor (EC 3.2.1.25; 3.2.1.25-RXN)
   enzyme: exoglycosidase [Aspergillus niger], encoded by mndA (Q9UUZ3)
- dermatan sulfate + H2O => dermatan sulfate disaccharide (EC 3.2.1.35; RXN-11618)
   enzyme: dermatan sulfate hydrolase [Homo sapiens], encoded by SPAM1 (P38567)
   enzyme: dermatan sulfate hydrolase [Homo sapiens], encoded by HYAL1 (Q12794); located in lysosome
- an α-D-galactoside + H2O => α-D-galactopyranose + a non galactosylated galactose acceptor (EC 3.2.1.22; RXN-12088)
   enzyme: α-galactosidase [Mediterraneibacter gnavus E1], encoded by agaSK (RUGNEv3_61222)
   enzyme: α-galactosidase [Homo sapiens], encoded by GLA (P06280)
- digiproside + H2O => digitoxigenin + D-fucopyranose (EC 3.2.1.-; RXN-9826)
   enzyme: cardenolide β-D-fucohydrolase, gene not recorded
- β-D-mannopyranosyl-(1→2)-β-D-mannopyranosyl-(1→2)-D-mannopyranose + H2O <=> β-1,2-D-mannobiose + α-D-mannopyranose (EC 3.2.1.197; RXN-17506)
   enzyme: β-1,2-mannosidase [Bacteroides thetaiotaomicron], encoded by BT_3780 (Q8A186)
- beta-(1->2)-glucopentaose + H2O => sophorose + beta-(1->2)-glucotriose (EC 3.2.1.214; RXN-21053)
   enzyme: Exo beta-1,2-glucooligosaccharide sophorohydrolase (non-reducing end) [Parabacteroides distasonis], encoded by BDI_3064
- an acetyl-[acp] + H2O => a soluble holo-[acyl-carrier protein] + acetate + H+ (EC 3.2.1.M21; RXN-20501)
   enzyme: acetyl-[acp] hydrolase, gene not recorded (protein acyl-[acp] hydrolase)
- a flavonol-3-O-β-D-glucoside + H2O => a flavanol + D-glucopyranose (EC 3.2.1.62; RXN66-586)
   enzyme: flavonol-3-O-β-D-glucosidase [Homo sapiens], encoded by LCT (P09848); located in plasma membrane (sensu Animalia)
- maltohexaose + H2O => maltopentaose + D-glucopyranose (EC 3.2.1.20; RXN-14282)
   enzyme: maltohexaose glucosidase [Escherichia coli], encoded by malZ (b0403); located in cytosol
- a plant arabinogalactan type I + H2O => 2 (1→4)-β-D-galactotetraose (EC 3.2.1.89; 3.2.1.89-RXN)
   enzyme: arabinogalactan endo-1,4-β-galactosidase [Bacillus subtilis], encoded by ganB (BSU34120); located in extracellular space
- a β-D glucoside + H2O => a non glucosylated D-glucose acceptor + D-glucopyranose (EC 3.2.1.21; 3.2.1.21-RXN)
   enzyme: beta-glucosidase [Homo sapiens], encoded by GBA3 (Q9H227); inhibited by taurocholate, 4-nitrophenyl-beta-D-mannopyranoside, 2,4-dinitrophenyl-2-fluoro-2-deoxy-beta-D-glucopyranoside (irreversible); located in cytosol, cytoplasm
   enzyme: beta-glucosidase, gene not recorded (protein scopolin β-glucosidase)
   enzyme: β-D-glucoside glucohydrolase [Escherichia coli], encoded by bglX (b2132); located in periplasm (sensu Gram-negative Bacteria)
   enzyme: β-glucosidase [Trichoderma reesei], encoded by bgl1 (Q12715); located in extracellular space
   enzyme: β-glucosidase [Trichoderma reesei], encoded by bgl2 (O93785)
   enzyme: beta-glucosidase [Arabidopsis thaliana], encoded by BGLU23; located in endoplasmic reticulum
- a xyloglucan + H2O => a xyloglucan oligosaccharide (EC 3.2.1.151; 3.2.1.151-RXN)
   enzyme: xyloglucan-specific endo-β-1,4-glucanase [Aspergillus aculeatus], encoded by xgeA (O94218)
- methyl β-D-glucoside 6-phosphate + H2O => β-D-glucose 6-phosphate + methanol (EC 3.2.1.86; RXN0-6994)
   enzyme: methyl β-D-glucoside 6-phosphate glucohydrolase [Escherichia coli], encoded by bglA (b2901); located in cytosol
- ergosterol 3-O-β-D-glucoside + H2O => ergosterol + D-glucopyranose (EC 3.2.1.104; RXN3O-9782)
   enzyme: ergosteryl-β-D-glucosidase [Saccharomyces cerevisiae], encoded by Egh1 (YIR007W); inhibited by D-glucono-1,5-lactone; located in cytosol
- ginsenoside Rb3 + 2 H2O => ginsenoside Mx + 2 D-glucopyranose (EC 3.2.1.191, 3.2.1.z; RXN-14598)
   enzyme: ginsenoside Rb3 3-diglucosidase, gene not recorded (protein ginsenosidase type II monomer)
   enzyme: ginsenosidase type III [Terrabacter ginsenosidimutans], encoded by bgpA (D2KAT1)
- IMP + H2O => hypoxanthine + D-ribofuranose 5-phosphate (EC 3.2.2.12; INOSINATE-NUCLEOSIDASE-RXN)
   enzyme: inosinate nucleosidase [Escherichia coli], encoded by ppnN (b2795); located in cytosol
- (20S)-ginsenoside Rg3 + 2 H2O => (20S)-protopanaxadiol + 2 D-glucopyranose (EC 3.2.1.191; RXN-14616)
   enzyme: ginsenosidase type III [Terrabacter ginsenosidimutans], encoded by bgpA (D2KAT1)
- agarohexaose + H2O => agarotriose + neoagarotriose (EC 3.2.1.158; RXN-12425)
   enzyme: agarohexaose α-agarase [Thalassomonas agarivorans], encoded by agaA33 (A1IGV8); located in extracellular space
- Man8GlcNAc2-[protein] (isomer 8A1,2,3B1,3) + 3 H2O => Man5GlcNAc2-[protein] (isomer 5A1,2) + 3 β-D-mannopyranose (EC 3.2.1.113; RXN-18910)
   enzyme: Man8GlcNAc2 isomer 8A1,2,3B1,3 1,2-α-mannosidase [Homo sapiens], encoded by MAN1A1 (P33908); cofactors: Ca2+; inhibited by kifunensine, 1-deoxymannojirimycin; located in extracellular space, cytosol, cytoplasm, Golgi membrane, endoplasmic reticulum, Golgi apparatus
   enzyme: Mannosyl-oligosaccharide 1,2-alpha-mannosidase IC [Homo sapiens], encoded by MAN1C1 (Q9NR34); located in extracellular space, endoplasmic reticulum, Golgi membrane, Golgi apparatus
   enzyme: Mannosyl-oligosaccharide 1,2-alpha-mannosidase IB [Homo sapiens], encoded by MAN1A2 (O60476); located in extracellular space, endoplasmic reticulum, Golgi membrane, Golgi apparatus
- H2O + NAD+ => H+ + ADP-D-ribose + nicotinamide (EC 3.2.2.6; NADNUCLEOSID-RXN)
   enzyme: NAD+ nucleosidase [Homo sapiens], encoded by CD38 (P28907)
- a (1→3)-β-D-galactan + H2O => 2 (1→3)-β-D-galactan (EC 3.2.1.181; RXN-13437)
   enzyme: galactan endo-β-1,3-galactohydrolase [Flammulina velutipes], encoded by EN3GAL (F7J1C8)
- a protopanaxadiol-type ginsenoside with two glucosyl residues at position 3 + 2 H2O => a protopanaxadiol-type ginsenoside with no glycosidic modification at position 3 + 2 D-glucopyranose (EC 3.2.1.193, 3.2.1.z, 3.2.1.191; RXN-14602)
   enzyme: protopanaxadiol-type ginsenoside 3-glucosidase, gene not recorded (protein ginsenosidase type II monomer)
   enzyme: protopanaxadiol-type ginsenoside 3-O-glucosidase [Terrabacter ginsenosidimutans], encoded by bgpA (D2KAT1); inhibited by Hg2+
- ginsenoside Rb1 + 3 H2O => ginsenoside C-K + 3 D-glucopyranose (EC 3.2.1.z; RXN-14599)
   enzyme: ginsenoside Rb1 3-diglucosidase 20-glucosidase, gene not recorded (protein ginsenosidase type II monomer)
- an alkylated DNA + H2O => a DNA containing an apurinic/apyrimidinic site + an alkylated nucleobase (EC 3.2.2.21; 3.2.2.21-RXN)
   enzyme: DNA-3-methyladenine glycosylase [Escherichia coli], encoded by alkA (b2068); located in cytosol
- ginsenoside Rd + 2 H2O => ginsenoside C-K + 2 D-glucopyranose (EC 3.2.1.191, 3.2.1.z; RXN-14617)
   enzyme: ginsenoside Rd 3-diglucosidase, gene not recorded (protein ginsenosidase type II monomer)
   enzyme: ginsenosidase type III [Terrabacter ginsenosidimutans], encoded by bgpA (D2KAT1)
- a damaged DNA pyrimidine + H2O => a [DNA]-3'-alpha,beta-unsaturated aldehyde + a 5'-phospho-[DNA] + a modified nucleobase + H+ (EC 3.2.2.-; RXN0-2601)
   enzyme: DNA glycosylase [Escherichia coli], encoded by nth (b1633); located in cytosol
   enzyme: Endonuclease 8 [Escherichia coli], encoded by nei (b0714); located in cytosol
- an α L-rhamnoside + H2O => β-L-rhamnopyranose + a non rhamnosylated rhamnosyl acceptor (EC 3.2.1.40; 3.2.1.40-RXN)
   enzyme: α-L-rhamnosidase [Aspergillus niger CBS 513.88], encoded by rgxB (An03g02080)
   enzyme: α-L-rhamnosidase [Thermoclostridium stercorarium], encoded by ramA (Q9S3L0)
   enzyme: α-L-rhamnosidase [Streptomyces avermitilis], encoded by sav_828 (SAV_828)
- Man9GlcNAc2-[protein]  (isomer 9A1,2,3B1,2,3) + 4 H2O => Man5GlcNAc2-[protein] (isomer 5A1,2) + 4 β-D-mannopyranose (EC 3.2.1.113; RXN-18911)
   enzyme: Man9GlcNAc2 1,2-α-mannosidase [Homo sapiens], encoded by MAN1A2 (O60476); located in extracellular space, endoplasmic reticulum, Golgi membrane, Golgi apparatus
   enzyme: Man9GlcNAc2 1,2-α-mannosidase [Homo sapiens], encoded by MAN1A1 (P33908); cofactors: Ca2+; inhibited by kifunensine, 1-deoxymannojirimycin; located in extracellular space, cytosol, cytoplasm, Golgi membrane, endoplasmic reticulum, Golgi apparatus
   enzyme: Mannosyl-oligosaccharide 1,2-alpha-mannosidase IC [Homo sapiens], encoded by MAN1C1 (Q9NR34); located in extracellular space, endoplasmic reticulum, Golgi membrane, Golgi apparatus
- GMP + H2O => guanine + D-ribose 5-phosphate (EC 3.2.2.-; RXN0-7352)
   enzyme: GMP nucleosidase [Escherichia coli], encoded by ppnN (b2795); activated by ppGpp (allosteric), pppGpp (allosteric); located in cytosol
- β-L-arabinofuranosyl-(1→2)-β-L-arabinofuranosyl-(1→2)-β-L-arabinofuranosyl-(2S,4S)-4-hydroxyproline + H2O => β-L-arabinofuranosyl-(2S,4S)-4-hydroxyproline + β-L-arabinofuranosyl-(1→2)-β-L-arabinofuranose (EC 3.2.1.187; RXN-14092)
   enzyme: β-L-arabinobiosidase [Bifidobacterium longum], encoded by hypBA2 (BLLJ_0212); cofactors: Ca2+
- heparan sulfate containing a glucuronate--N,3-O-disulfo-D-glucosamine disaccharide + H2O => short heparan sulfate fragments (EC 3.2.1.166; RXN-11553)
   enzyme: heparanase, gene not recorded (protein heparanase 50 kDa subunit + heparanase 8 kDa subunit)
   enzyme: heparanase [Homo sapiens], encoded by HPSE
- a purine 2'-deoxyribonucleoside + H2O => a purine base + 2-deoxy-D-ribose (EC 3.2.2.M2; RXN-20658)
   enzyme: purine 2'-deoxyribonucleosidase, gene not recorded (protein purine 2'-deoxyribonucleosidase monomer)
- ginsenoside Rb2 + 2 H2O => ginsenoside C-Y + 2 D-glucopyranose (EC 3.2.1.191, 3.2.1.z; RXN-14600)
   enzyme: ginsenoside Rb2 3-diglucosidase, gene not recorded (protein ginsenosidase type II monomer)
   enzyme: ginsenosidase type III [Terrabacter ginsenosidimutans], encoded by bgpA (D2KAT1)
- a protopanaxatriol-type ginsenoside with two glycosyl residues at position 6 + 2 H2O => a protopanaxatriol-type ginsenoside with no glycosidic modification at position 6 + a monosaccharide + D-glucopyranose (EC 3.2.1.194; RXN-14580)
   enzyme: protopanaxatriol-type ginsenoside with two glycosyl residues at position 6 6-glycosidase, gene not recorded (protein ginsenosidase type IV); activated by Mg2+; inhibited by Fe2+, Cu2+
- cyclobis-(1→6)-α-nigerosyl + 2 H2O => 2 isomaltose (EC 3.2.1.204; RXN-18150)
   enzyme: 1,3-α-isomaltosidase [Kribbella flavida], encoded by Kfla_1895
- ginsenoside Rb1 + 2 H2O => gypenoside LXXV + 2 D-glucopyranose (EC 3.2.1.191; RXN-14618)
   enzyme: ginsenosidase type III [Terrabacter ginsenosidimutans], encoded by bgpA (D2KAT1)
- a B antigen + H2O => α-D-galactosyl-(1->3)-[α-L-fucosyl(1->2)]-D-galactose + an alcohol (EC 3.2.1.102; RXN-12899)
   enzyme: B-antigen endo-1,4-β-galactosidase [Clostridium perfringens], encoded by eabC (Q6RUF5)
- arbutin-6-phosphate + H2O => β-D-glucose 6-phosphate + hydroquinone (EC 3.2.1.M25; RXN0-5295)
   enzyme: arbutin 6-phosphate glucohydrolase [Escherichia coli], encoded by bglB (b3721), bglA (b2901); located in cytosol
   enzyme: arbutin-6-phosphate glucohydrolase [Escherichia coli], encoded by ascB (b2716); located in cytosol
- ginsenoside Rc + 2 H2O => ginsenoside Mc + 2 D-glucopyranose (EC 3.2.1.191, 3.2.1.z; RXN-14601)
   enzyme: ginsenoside Rc 3-diglucosidase, gene not recorded (protein ginsenosidase type II monomer)
   enzyme: ginsenosidase type III [Terrabacter ginsenosidimutans], encoded by bgpA (D2KAT1)
- cellulose + H2O => cellotetraose (EC 3.2.1.-; RXN-12290)
   enzyme: cellulose 1,4-β-cellotetraosidase [Clostridium thermocellum], encoded by celR (A3DCY5)
- p-nitrophenyl-α-D-galactopyranoside + H2O => D-galactopyranose + 4-nitrophenol + H+ (EC 3.2.1.22; RXN-17830)
   enzyme: α-galactosidase [Bacteroides fragilis YCH46], encoded by agaBf3S (Q64ZV0); inhibited by Ag+, Hg2+
- raucaffricine + H2O => vomilenine + D-glucopyranose (EC 3.2.1.125; RAUCAFFRICINE-BETA-GLUCOSIDASE-RXN)
   enzyme: raucaffricine glucosidase, gene not recorded
   enzyme: raucaffricine beta-glucosidase [Rauvolfia serpentina], encoded by RG
- cellotetraose + H2O => 2 β-D-cellobiose (EC 3.2.1.91; RXN-12305)
   enzyme: celotatraose 1,4-β-cellobiosidase (non-reducing end) [Clostridium thermocellum], encoded by celK (Cthe_0412)
   enzyme: cellobiosidase [Clostridium thermocellum], encoded by cbhA (A3DCH2)
- NAD+ + H2O => ADP-D-ribose + nicotinamide + H+ (EC 3.2.2.5; RXN-13859)
   enzyme: NAD+ glycohydrolase, gene not recorded
   enzyme: NAD-glycohydrolase [Streptococcus pyogenes], encoded by nga (Q1JNS0); located in extracellular space
- a (1→4)-α-D-glucan + H2O => a (1→4)-α-D-glucan + β-maltose (EC 3.2.1.2; RXN-1827)
   enzyme: beta-amylase [Arabidopsis thaliana], encoded by BAM1 (At3g23920)
   enzyme: 1,4-a-D-glucan maltohydrolase [Arabidopsis thaliana], encoded by BAM3 (At4g17090); located in chloroplast stroma
- DNA containing a base with lesion + H2O => a DNA containing an apurinic/apyrimidinic site + a modified nucleobase (EC 3.2.2.28; RXN0-1922)
   enzyme: DNA containing a base with lesion hydrolase [Escherichia coli], encoded by mug (b3068); located in cytosol
- β-D-galactopyranosyl-(1→3)-D-galactopyranose + H2O => 2 D-galactopyranose (EC 3.2.1.145; RXN-19766)
   enzyme: β-D-galactopyranosyl-(1→3)-D-galactopyranose 1,3-β-galactosidase [Raphanus sativus], encoded by RsBGAL1 (Q6L619)
- GDP-α-D-glucose + H2O => GDP + D-glucopyranose + H+ (EC 3.2.1.42; GDP-GLUCOSIDASE-RXN)
   enzyme: GDP-glucose glucosyl hydrolase [Escherichia coli], encoded by gmm (b2051); cofactors: Mg2+; located in cytosol
- a 1,3-β-D-glucan + H2O => a 1,3-β-D-glucan + α-D-glucopyranose (EC 3.2.1.58; 3.2.1.58-RXN)
   enzyme: glucan 1,3-β-glucosidase [Aspergillus oryzae], encoded by exgA (AO090003000990); cofactors: Mn2+; located in extracellular space
- α-D-galacturonate-[rhamnogalacturonan I oligosaccharide] + H2O => β-D-galacturonate + α-L-rhamnose-[rhamnogalacturonan I oligosaccharide] (EC 3.2.1.173; RXN-12175)
   enzyme: rhamnogalacturonan galacturonohydrolase, gene not recorded
